# FRMD4B
Organism: Homo sapiens
Identifier: Q9Y2L6
Protein name: FERM domain-containing protein 4B

Regulation collected from pathway and interaction resources:
- FOXP3 (Forkhead box protein P3) regulates transcription of FRMD4B [HTRIdb; PMID 20554955]

Intercellular roles and location: ecm, intracellular, intracellular intercellular related, tight junction